Ligand: (R)-Ro65-6570
Type: synthetic organic

Targets:
NOP receptor [OPRL1] (agonist; pKi 9.6; human; PMID 10476866)
NOP receptor [OPRL1] (agonist; pEC50 7.4; human; PMID 10476866)